Carmegliptin
KEGG drug group DG01281

[Class]
* Antidiabetic agent
* DG02044  Hypoglycemic agent
* DG01601  DPP-4 inhibitor

[Members]
* D08631  Carmegliptin (USAN/INN)
* D09326  Carmegliptin dihydrochloride (USAN)
